Compound: Portulacaxanthin II
KEGG compound C08565

Properties
Formula: C18H18N2O7
Exact mass: 374.1114
Mol weight: 374.34

Reactions
L-Tyrosine + Betalamic acid <=> Portulacaxanthin II + H2O (R08825)
Portulacaxanthin II + Oxygen + Dopaxanthin <=> Dopaxanthin + H2O + Dopaxanthin quinone (R08826, EC 1.14.18.-)

Pathways
Betalain biosynthesis (map00965)
Biosynthesis of secondary metabolites (map01110)

Classification
Phytochemical compounds > Amino acid related compounds > Betalains > Betaxanthins

Cross-references
CAS: 135545-98-1
PubChem: 10758
ChEBI: 8341
KNApSAcK: C00001604
NIKKAJI: J410.417J
